NVL (Homo sapiens): relations recorded in Comparative Toxicogenomics Database
Pathway Commons computed the links between genes from records about chemicals. Many just mean that two genes share a chemical or a treatment in the cited papers.

NVL has its expression controlled by EGF [PMID 24758408].
NVL has its state changed by OGA.
NVL is affected by 17beta-estradiol [PMID 24758408]; 2,3,7,8-tetrachlorodibenzodioxine [PMID 23152189]; 4,4'-sulfonyldiphenol [PMID 31945527]; Arsenic [PMID 25304211]; N(alpha)-methyl-L-tryptophan [PMID 31054353]; aflatoxin B1 [PMID 27153756]; bisphenol A [PMID 25181051, 26063408, 30816183, 32528016, 33670352, 34947998 and 1 more]; coumarin [PMID 35688186]; cyclosporin A [PMID 20106945]; deguelin [PMID 33512557]; doxorubicin [PMID 29803840]; enzyme inhibitor [PMID 23301498]; gallic acid [PMID 34408198]; lead(0) [PMID 28903495]; leflunomide [PMID 28988120]; methyl methanesulfonate [PMID 23649840, 26011545]; picoxystrobin [PMID 33512557]; ribonucleotide; sodium arsenite [PMID 21925251, 28589171]; sunitinib [PMID 31533062].